Reaction: 1,2-Anthracenediol + Oxygen <=> 4-(3-Hydroxy-2-naphthyl)-2-oxobut-3-enoic acid
KEGG reaction R07701

Equation
1,2-Anthracenediol + Oxygen <=> 4-(3-Hydroxy-2-naphthyl)-2-oxobut-3-enoic acid

Compounds
- Oxygen (C00007, O2)
- 1,2-Anthracenediol (C16204, C14H10O2)
- 4-(3-Hydroxy-2-naphthyl)-2-oxobut-3-enoic acid (C16210, C14H10O4)

Substrate-product pairs
- 1,2-Anthracenediol / 4-(3-Hydroxy-2-naphthyl)-2-oxobut-3-enoic acid (RC03090)

Pathways
- Polycyclic aromatic hydrocarbon degradation (map00624)
- Metabolic pathways (map01100)
- Microbial metabolism in diverse environments (map01120)

Enzymes
- (EC 1.13.11.-)

Comment
- anthracene-1,2-diol 1,2-dioxygenase
- meta-cleavage
